Reaction class: N1x-N1y:*-C5a:C1y+C8y-C1y+C8y
KEGG reaction class RC03590 (atom-type changes at the reaction centre, the different atoms and the matched atoms)

[Reactions]
* Wieland-Gumlich aldehyde + Acetyl-CoA <=> Diaboline + CoA (R13335)
